Regulator: MLST8
Type: protein
Organism: Homo sapiens
Identifier: Q9BVC4
Protein name: Target of rapamycin complex subunit LST8

Targets:
MLST8 is a component of mTORC1 (complex). PMID 25628925
MLST8 is a component of mTORC2 (complex). PMID 25628925